zeaxanthin glucosyltransferase
Rhea reaction RHEA:31543

Enzyme classification: EC 2.4.1.276, zeaxanthin glucosyltransferase
Equation: all-trans-zeaxanthin + 2 UDP-alpha-D-glucose = zeaxanthin bis(beta-D-glucoside) + 2 UDP + 2 H(+)
Left side:
- all-trans-zeaxanthin [zeaxanthin]: CHEBI:27547; formula C40H56O2, charge 0; SMILES CC1=C(/C=C/C(C)=C/C=C/C(C)=C/C=C/C=C(C)/C=C/C=C(C)/C=C/C2=C(C)C[C@@H](O)CC2(C)C)C(C)(C)C[C@H](O)C1
- 2 x UDP-alpha-D-glucose [UDP-α-D-glucose(2−)]: CHEBI:58885; formula C15H22N2O17P2, charge -2; SMILES O=c1ccn([C@@H]2O[C@H](COP(=O)([O-])OP(=O)([O-])O[C@H]3O[C@H](CO)[C@@H](O)[C@H](O)[C@H]3O)[C@@H](O)[C@H]2O)c(=O)[nH]1
Right side:
- zeaxanthin bis(beta-D-glucoside) [zeaxanthin bis(β-D-glucoside)]: CHEBI:63067; formula C52H76O12, charge 0; SMILES CC1=C(/C=C/C(C)=C/C=C/C(C)=C/C=C/C=C(C)/C=C/C=C(C)/C=C/C2=C(C)C[C@@H](O[C@@H]3O[C@H](CO)[C@@H](O)[C@H](O)[C@H]3O)CC2(C)C)C(C)(C)C[C@H](O[C@@H]2O[C@H](CO)[C@@H](O)[C@H](O)[C@H]2O)C1
- 2 x UDP [UDP(3−)]: CHEBI:58223; formula C9H11N2O12P2, charge -3; SMILES O=c1ccn([C@@H]2O[C@H](COP(=O)([O-])OP(=O)([O-])[O-])[C@@H](O)[C@H]2O)c(=O)[nH]1
- 2 x H(+) [hydron]: CHEBI:15378; formula H, charge 1; SMILES [H+]
Reaction SMILES (left to right): CC1=C(/C=C/C(C)=C/C=C/C(C)=C/C=C/C=C(C)/C=C/C=C(C)/C=C/C2=C(C)C[C@@H](O)CC2(C)C)C(C)(C)C[C@H](O)C1.O=C1C=CN([C@@H]2O[C@H](COP(=O)([O-])OP(=O)([O-])O[C@H]3O[C@H](CO)[C@@H](O)[C@H](O)[C@H]3O)[C@@H](O)[C@H]2O)C(=O)N1.O=C1C=CN([C@@H]2O[C@H](COP(=O)([O-])OP(=O)([O-])O[C@H]3O[C@H](CO)[C@@H](O)[C@H](O)[C@H]3O)[C@@H](O)[C@H]2O)C(=O)N1>>CC1=C(/C=C/C(C)=C/C=C/C(C)=C/C=C/C=C(C)/C=C/C=C(C)/C=C/C2=C(C)C[C@@H](O[C@@H]3O[C@H](CO)[C@@H](O)[C@H](O)[C@H]3O)CC2(C)C)C(C)(C)C[C@H](O[C@@H]2O[C@H](CO)[C@@H](O)[C@H](O)[C@H]2O)C1.O=C1C=CN([C@@H]2O[C@H](COP(=O)([O-])OP(=O)([O-])[O-])[C@@H](O)[C@H]2O)C(=O)N1.O=C1C=CN([C@@H]2O[C@H](COP(=O)([O-])OP(=O)([O-])[O-])[C@@H](O)[C@H]2O)C(=O)N1.[H+].[H+]
Status: approved, chemically balanced.
Cross-references: MetaCyc RXN-12230; KEGG R07574

Enzymes curated in Swiss-Prot (2 proteins, 2 organisms):
- Pseudescherichia vulneris (Escherichia vulneris): crtX, Zeaxanthin glucosyltransferase (Q01330; experimental; PMID:1409639)
- Pantoea ananas (Erwinia uredovora): crtX, Zeaxanthin glucosyltransferase (P21686)

Literature: PMID:1409639
